WAARDENBURG SYNDROME, TYPE IIE
Organism: Homo sapiens
Source: DisGeNet, disease

Members (2):
1. MITF, SOX10